D-serine degradation (MetaCyc pathway; reactions matched in BKMS-react)

1. D-serine = 2-aminoprop-2-enoate + H2O
   enzyme: no enzyme assigned
   note: natural substrates
   ids: MetaCyc RXN-15581
2. 2-aminoprop-2-enoate = 2-iminopropanoate
   enzyme:  (EC SPONTANEOUS); tryptophanase (EC 4.1.99.1) [Escherichia coli K-12 tnaA]; tyrosine phenol-lyase (EC 4.1.99.2); L-serine ammonia-lyase (EC 4.3.1.17) [Homo sapiens SDS, SDSL, SRR; Mus musculus Sds, Sdsl, Srr; Saccharomyces cerevisiae S288C CHA1, SDL1, YIL168W; Escherichia coli K-12 sdaA, sdaB, tdcB, tdcG; Arabidopsis thaliana SR; Bacillus subtilis subsp. subtilis str. 168 sdaAA, sdaAB]; cysteine-S-conjugate beta-lyase (EC 4.4.1.13) [Homo sapiens KYAT1, KYAT3; Mus musculus Kyat1, Kyat3; Saccharomyces cerevisiae S288C IRC7, STR3; Escherichia coli K-12 malY, metC; Arabidopsis thaliana At3g57050; Bacillus subtilis subsp. subtilis str. 168 patB, metC]; L-cysteate sulfo-lyase (EC 4.4.1.25); L-cysteine desulfidase (EC 4.4.1.28) [Escherichia coli K-12 metC; Arabidopsis thaliana LCD]; L-cystine beta-lyase (EC 4.4.1.35) [Arabidopsis thaliana CORI3]
   note: natural substrates
   ids: MetaCyc RXN-15124; BRENDA BR50834
3. 2-iminopropanoate + H2O = pyruvate + NH3
   enzyme: 2-iminobutanoate/2-iminopropanoate deaminase (EC 3.5.99.10) [Homo sapiens RIDA; Mus musculus Rida; Escherichia coli K-12 ridA; Arabidopsis thaliana RIDA; Bacillus subtilis subsp. subtilis str. 168 ridA]; tryptophanase (EC 4.1.99.1) [Escherichia coli K-12 tnaA]; tyrosine phenol-lyase (EC 4.1.99.2); L-serine ammonia-lyase (EC 4.3.1.17) [Homo sapiens SDS, SDSL, SRR; Mus musculus Sds, Sdsl, Srr; Saccharomyces cerevisiae S288C CHA1, SDL1, YIL168W; Escherichia coli K-12 sdaA, sdaB, tdcB, tdcG; Arabidopsis thaliana SR; Bacillus subtilis subsp. subtilis str. 168 sdaAA, sdaAB]; cysteine-S-conjugate beta-lyase (EC 4.4.1.13) [Homo sapiens KYAT1, KYAT3; Mus musculus Kyat1, Kyat3; Saccharomyces cerevisiae S288C IRC7, STR3; Escherichia coli K-12 malY, metC; Arabidopsis thaliana At3g57050; Bacillus subtilis subsp. subtilis str. 168 patB, metC]; L-cysteate sulfo-lyase (EC 4.4.1.25); L-cysteine desulfidase (EC 4.4.1.28) [Escherichia coli K-12 metC; Arabidopsis thaliana LCD]; L-cystine beta-lyase (EC 4.4.1.35) [Arabidopsis thaliana CORI3]
   note: natural substrates
   ids: MetaCyc RXN-15127; BRENDA BR50835
Gene names in square brackets are Swiss-Prot proteins with that EC number.